Pathway figure: Novel chemistry and structural perspectives in vitamin B12-dependent radical SAM enzymes
Paper: Novel chemistry and structural perspectives in vitamin B12-dependent radical SAM enzymes. Olivier Berteau, et al. Chem Sci. 2026 Feb 24;17(12). PMC12931638, F3
Possible Homo sapiens genes, matched automatically to the figure's text: AIR

Caption: Anaerobic and aerobic biosynthetic pathways for the DMB moiety of vitamin B12. In the aerobic pathway, FMN is reduced and then its oxidative fragmentation by BluB leads to the formation of DMB. In the anaerobic pathway, starting from AIR (5-aminoimidazole ribotide), the BzaBCDE enzymes produce 5-OHBza-ribotide, which is further converted into cobalamin containing a DMB moiety. Conserved carbon atoms in the final product (DMB) are highlighted by orange circles
